MetaCyc pathway class: Sulfur Compound Metabolism

ModelSEED biochemistry holds 166 reactions in this class.

Broader classes: Inorganic Nutrient Metabolism; Degradation/Utilization/Assimilation

Narrower classes: Assimilatory Sulfate Reduction; Dimethylsulfide Degradation; Dimethylsulfoniopropanoate Degradation; Dissimilatory Sulfate Reduction; Hydrogen Sulfide Biosynthesis; Methylthiopropanoate Degradation; Sulfide Oxidation; Sulfite Oxidation; Sulfoacetaldehyde Degradation; Sulfolactate Degradation; Sulfur Disproportionation; Sulfur Oxidation; Sulfur Reduction; Taurine Degradation; Tetrathionate Oxidation; Tetrathionate Reduction; Thiosulfate Disproportionation; Thiosulfate Oxidation

Pathways whose reactions all fall in this class (84):
- (R)-cysteate degradation (3 reactions)
- 3,3'-disulfanediyldipropannoate degradation (4 reactions)
- 3,3'-thiodipropanoate degradation (4 reactions)
- 3-sulfopropanediol degradation (3 reactions)
- 4,4'-disulfanediyldibutanoate degradation (3 reactions)
- assimilatory sulfate reduction I (5 reactions)
- assimilatory sulfate reduction II (3 reactions)
- assimilatory sulfate reduction III (3 reactions)
- dimethyl sulfide biosynthesis from methionine (2 reactions)
- dimethyl sulfide degradation I (2 reactions)
- dimethyl sulfide degradation II (oxidation) (5 reactions)
- dimethyl sulfide degradation III (oxidation) (1 reactions)
- dimethyl sulfone degradation (1 reactions)
- dimethyl sulfoxide degradation (1 reactions)
- dimethylsulfoniopropanoate degradation I (cleavage) (1 reactions)
- dimethylsulfoniopropanoate degradation II (cleavage) (3 reactions)
- dimethylsulfoniopropanoate degradation III (demethylation) (2 reactions)
- dissimilatory sulfate reduction I (to hydrogen sufide)) (4 reactions)
- dissimilatory sulfate reduction II (to thiosulfate) (6 reactions)
- ethanedisulfonate degradation (1 reactions)
- homotaurine degradation (4 reactions)
- hydrogen sulfide biosynthesis I (2 reactions)
- hydrogen sulfide biosynthesis II (mammalian) (6 reactions)
- hypotaurine degradation (3 reactions)
- isethionate degradation (2 reactions)
- L-cysteine biosynthesis I (2 reactions)
- L-serine biosynthesis I (3 reactions)
- methanesulfonate degradation (1 reactions)
- methanogenesis from dimethylsulfide (4 reactions)
- methanogenesis from methylthiopropanoate (4 reactions)
- methylthiopropanoate degradation I (cleavage) (4 reactions)
- methylthiopropanonate degradation II (demethylation) (2 reactions)
- sulfate activation for sulfonation (3 reactions)
- sulfide oxidation I (sulfide-quinone reductase) (1 reactions)
- sulfide oxidation II (sulfide dehydrogenase) (1 reactions)
- sulfide oxidation III (persulfide dioxygenase) (4 reactions)
- sulfide oxidation IV (metazoa) (6 reactions)
- sulfite oxidation I (1 reactions)
- sulfite oxidation II (2 reactions)
- sulfite oxidation III (2 reactions)
- sulfite oxidation IV (1 reactions)
- sulfite oxidation V (SoeABC) (1 reactions)
- sulfoacetaldehyde degradation I (2 reactions)
- sulfoacetaldehyde degradation II (1 reactions)
- sulfoacetaldehyde degradation III (2 reactions)
- sulfoacetate degradation (2 reactions)
- sulfolactate degradation I (3 reactions)
- sulfolactate degradation II (4 reactions)
- sulfolactate degradation III (3 reactions)
- sulfur disproportionation I (anaerobic) (2 reactions)
- sulfur oxidation I (aerobic) (3 reactions)
- sulfur oxidation II (Fe+3-dependent) (2 reactions)
- sulfur oxidation IV (intracellular sulfur) (9 reactions)
- sulfur reduction I (1 reactions)
- sulfur reduction II (via polysulfide) (3 reactions)
- sulfur reduction III (1 reactions)
- sulfur volatiles biosynthesis (2 reactions)
- superpathway of dimethylsulfone degradation (4 reactions)
- superpathway of dimethylsulfoniopropanoate degradation (7 reactions)
- superpathway of sulfate assimilation and cysteine biosynthesis (10 reactions)
- superpathway of sulfide oxidation (Acidithiobacillus ferrooxidans) (10 reactions)
- superpathway of sulfide oxidation (phototrophic sulfur bacteria) (13 reactions)
- superpathway of sulfide oxidation (Starkeya novella) (5 reactions)
- superpathway of sulfolactate degradation (6 reactions)
- superpathway of sulfur metabolism (Desulfocapsa sulfoexigens) (6 reactions)
- superpathway of sulfur oxidation (Acidianus ambivalens) (15 reactions)
- superpathway of taurine degradation (6 reactions)
- superpathway of tetrathionate reduction (Salmonella typhimurium) (5 reactions)
- superpathway of thiosulfate metabolism (Desulfovibrio sulfodismutans) (5 reactions)
- taurine degradation I (1 reactions)
- taurine degradation II (1 reactions)
- taurine degradation III (1 reactions)
- taurine degradation IV (1 reactions)
- tetrathionate oxidation (1 reactions)
- tetrathionate reduction I (to thiosulfate) (2 reactions)
- tetrathionate reductiuon II (to trithionate) (1 reactions)
- thiosulfate disproportionation I (thiol-dependent) (1 reactions)
- thiosulfate disproportionation II (cytochrome) (2 reactions)
- thiosulfate disproportionation III (quinone) (1 reactions)
- thiosulfate oxidation I (to tetrathionate) (1 reactions)
- thiosulfate oxidation II (via tetrathionate) (12 reactions)
- thiosulfate oxidation III (multienzyme complex) (7 reactions)
- thiosulfate oxidation IV (multienzyme complex) (6 reactions)
- two-component alkanesulfonate monooxygenase (2 reactions)